MarR family transcriptional regulator, global regulator for virulence
KEGG ortholog K20338
Symbol: rot

Pathways
- Quorum sensing (map02024)

Functional classification
- KEGG Orthology (KO) > Brite Hierarchies > Protein families: genetic information processing > Transcription factors
- Transcription factors > Prokaryotic type > Helix-turn-helix > MarR family

Cross-references
- COG: COG1846

References
- McNamara PJ et al. Identification, cloning, and initial characterization of rot, a locus encoding a regulator of virulence factor expression in Staphylococcus aureus. J Bacteriol 182:3197-203 (2000) doi:10.1128/JB.182.11.3197-3203.2000
